C4 photosynthetic carbon assimilation cycle, NAD-ME type (MetaCyc pathway; reactions matched in BKMS-react)

- L-lactate dehydrogenase (EC 1.1.1.27) [Homo sapiens LDHAL6A, LDHAL6B, LDHA, LDHB, LDHC; Mus musculus Ldha, Ldhb, Ldhc; Bacillus subtilis subsp. subtilis str. 168 ldh]; D-lactate dehydrogenase (EC 1.1.1.28) [Escherichia coli K-12 ldhA]; malate dehydrogenase [NAD(P)+] (EC 1.1.1.299); L-2-hydroxycarboxylate dehydrogenase (NAD+) (EC 1.1.1.337); malate dehydrogenase (EC 1.1.1.37) [Homo sapiens MDH1, MDH2, PHGDH; Mus musculus Mdh1, Mdh2; Saccharomyces cerevisiae S288C MDH2, MDH1, MDH3; Escherichia coli K-12 mdh; Arabidopsis thaliana MDH1, MDH2, MDH3, At1g53240, At3g15020, At3g47520, PMDH1, PMDH2; Bacillus subtilis subsp. subtilis str. 168 mdh]; L-2-hydroxycarboxylate dehydrogenase [NAD(P)+] (EC 1.1.1.375); malate dehydrogenase (oxaloacetate-decarboxylating) (EC 1.1.1.38) [Homo sapiens ME2; Mus musculus Me2; Saccharomyces cerevisiae S288C MAE1; Escherichia coli K-12 maeA; Bacillus subtilis subsp. subtilis str. 168 mleA, maeA, malS]; hydroxypyruvate reductase (EC 1.1.1.81) [Homo sapiens GRHPR; Mus musculus Grhpr; Saccharomyces cerevisiae S288C GOR1; Escherichia coli K-12 ghrA, ghrB; Arabidopsis thaliana HPR2, HPR3]; malate dehydrogenase (NADP+) (EC 1.1.1.82) [Arabidopsis thaliana At5g58330]; 3-isopropylmalate dehydrogenase (EC 1.1.1.85) [Saccharomyces cerevisiae S288C LEU2; Escherichia coli K-12 leuB; Arabidopsis thaliana IMDH1, IMDH2, IMDH3; Bacillus subtilis subsp. subtilis str. 168 leuB]; phosphoglycerate dehydrogenase (EC 1.1.1.95) [Homo sapiens PHGDH; Mus musculus Phgdh; Saccharomyces cerevisiae S288C SER33, SER3; Escherichia coli K-12 serA; Arabidopsis thaliana PGDH1, PGDH2, PGDH3; Bacillus subtilis subsp. subtilis str. 168 serA]; diiodophenylpyruvate reductase (EC 1.1.1.96): (S)-malate + NAD+ = oxaloacetate + NADH + H+
   note: natural substrates
   ids: KEGG R00342; MetaCyc MALATE-DEH-RXN,RXN-10813_WOP; SABIO-RK 113; BRENDA BR29300,BS188027
- malate dehydrogenase (oxaloacetate-decarboxylating) (EC 1.1.1.38) [Homo sapiens ME2; Mus musculus Me2; Saccharomyces cerevisiae S288C MAE1; Escherichia coli K-12 maeA; Bacillus subtilis subsp. subtilis str. 168 mleA, maeA, malS]; malate dehydrogenase (decarboxylating) (EC 1.1.1.39) [Arabidopsis thaliana NAD-ME1, NAD-ME2]; malate dehydrogenase (oxaloacetate-decarboxylating) (NADP+) (EC 1.1.1.40) [Homo sapiens ME3, ME1; Mus musculus Me3, Me1; Escherichia coli K-12 maeB; Arabidopsis thaliana NADP-ME1, NADP-ME2, NADP-ME3, NADP-ME4; Bacillus subtilis subsp. subtilis str. 168 ytsJ]; 3-isopropylmalate dehydrogenase (EC 1.1.1.85) [Saccharomyces cerevisiae S288C LEU2; Escherichia coli K-12 leuB; Arabidopsis thaliana IMDH1, IMDH2, IMDH3; Bacillus subtilis subsp. subtilis str. 168 leuB]; meso-tartrate dehydrogenase (EC 1.3.1.7): (S)-malate + NAD+ = pyruvate + CO2 + NADH + H+
   note: natural substrates
   ids: KEGG R00214; MetaCyc 1.1.1.39-RXN,RXN-19748; SABIO-RK 141; BRENDA BR29301,BS188113
- carbonic anhydrase (EC 4.2.1.1) [Homo sapiens CA12, CA13, CA14, CA1, CA2, CA3, CA4, CA5A, CA5B, CA6, CA7, CA9; Mus musculus Ca12, Ca13, Ca14, Ca15, Ca1, Ca2, Ca3, Ca4, Ca5a, Ca5b, Ca6, Ca7; Saccharomyces cerevisiae S288C NCE103; Escherichia coli K-12 can, cynT; Arabidopsis thaliana ACA1, ACA2, ACA3, ACA4, ACA5, ACA6, ACA7, ACA8, BCA1, BCA2, BCA3, BCA4; Bacillus subtilis subsp. subtilis str. 168 ytiB, yvdA]; monodehydroascorbate reductase (NADH) (EC 1.6.5.4) [Arabidopsis thaliana MDAR1, MDAR2, MDAR3, MDAR4, MDAR5]: H2CO3 = CO2 + H2O
   note: A zinc protein.; natural substrates
   ids: KEGG R00132; MetaCyc RXN0-5224; SABIO-RK 703; BRENDA BR3383
- aspartate transaminase (EC 2.6.1.1) [Homo sapiens GOT1L1, GOT1, GOT2; Mus musculus Got1l1, Got1, Got2; Saccharomyces cerevisiae S288C AAT2, AAT1; Escherichia coli K-12 aspC; Arabidopsis thaliana ASP1, ASP2, ASP3, ASP4, ASP5, PAT; Bacillus subtilis subsp. subtilis str. 168 aspB, yhdR]; alanine-oxo-acid transaminase (EC 2.6.1.12); alanine transaminase (EC 2.6.1.2) [Homo sapiens GPT, GPT2; Mus musculus Gpt, Gpt2; Saccharomyces cerevisiae S288C ALT1; Escherichia coli K-12 alaA, alaC; Arabidopsis thaliana ALAAT1, ALAAT2, GGAT1, GGAT2]; 2-aminoethylphosphonate-pyruvate transaminase (EC 2.6.1.37); 2-aminoadipate transaminase (EC 2.6.1.39) [Homo sapiens AADAT; Mus musculus Aadat; Saccharomyces cerevisiae S288C ARO8]; glycine transaminase (EC 2.6.1.4) [Homo sapiens AADAT; Mus musculus Aadat; Arabidopsis thaliana GGAT1, GGAT2]; branched-chain-amino-acid transaminase (EC 2.6.1.42) [Homo sapiens BCAT1, BCAT2; Mus musculus Bcat1, Bcat2; Saccharomyces cerevisiae S288C BAT1, BAT2; Escherichia coli K-12 ilvE; Arabidopsis thaliana BCAT1, BCAT2, BCAT3, BCAT5, BCAT6; Bacillus subtilis subsp. subtilis str. 168 ilvE, ilvK]; tyrosine transaminase (EC 2.6.1.5) [Homo sapiens TAT; Mus musculus Tat; Arabidopsis thaliana ISS1, TAT]; glutamate-prephenate aminotransferase (EC 2.6.1.79) [Arabidopsis thaliana PAT]: L-alanine + 2-oxoglutarate = pyruvate + L-glutamate
   note: natural substrates
   ids: KEGG R00258; MetaCyc ALANINE-AMINOTRANSFERASE-RXN,RXN-13698; SABIO-RK 763; BRENDA BR47397
- aspartate transaminase (EC 2.6.1.1) [Homo sapiens GOT1L1, GOT1, GOT2; Mus musculus Got1l1, Got1, Got2; Saccharomyces cerevisiae S288C AAT2, AAT1; Escherichia coli K-12 aspC; Arabidopsis thaliana ASP1, ASP2, ASP3, ASP4, ASP5, PAT; Bacillus subtilis subsp. subtilis str. 168 aspB, yhdR]; 4-aminobutyrate-2-oxoglutarate transaminase (EC 2.6.1.19) [Homo sapiens ABAT; Mus musculus Abat; Saccharomyces cerevisiae S288C UGA1; Escherichia coli K-12 gabT, puuE; Bacillus subtilis subsp. subtilis str. 168 gabT]; alanine transaminase (EC 2.6.1.2) [Homo sapiens GPT, GPT2; Mus musculus Gpt, Gpt2; Saccharomyces cerevisiae S288C ALT1; Escherichia coli K-12 alaA, alaC; Arabidopsis thaliana ALAAT1, ALAAT2, GGAT1, GGAT2]; 2-aminoadipate transaminase (EC 2.6.1.39) [Homo sapiens AADAT; Mus musculus Aadat; Saccharomyces cerevisiae S288C ARO8]; branched-chain-amino-acid transaminase (EC 2.6.1.42) [Homo sapiens BCAT1, BCAT2; Mus musculus Bcat1, Bcat2; Saccharomyces cerevisiae S288C BAT1, BAT2; Escherichia coli K-12 ilvE; Arabidopsis thaliana BCAT1, BCAT2, BCAT3, BCAT5, BCAT6; Bacillus subtilis subsp. subtilis str. 168 ilvE, ilvK]; tyrosine transaminase (EC 2.6.1.5) [Homo sapiens TAT; Mus musculus Tat; Arabidopsis thaliana ISS1, TAT]; aromatic-amino-acid transaminase (EC 2.6.1.57) [Saccharomyces cerevisiae S288C ARO8, ARO9; Escherichia coli K-12 tyrB]; cysteine-conjugate transaminase (EC 2.6.1.75); aspartate-prephenate aminotransferase (EC 2.6.1.78) [Arabidopsis thaliana PAT]; glutamate-prephenate aminotransferase (EC 2.6.1.79) [Arabidopsis thaliana PAT]: L-aspartate + 2-oxoglutarate = oxaloacetate + L-glutamate
   note: natural substrates
   ids: KEGG R00355; MetaCyc ASPAMINOTRANS-RXN,RXN-13697; SABIO-RK 825; BRENDA BR47671,BS377429
- phosphoenolpyruvate carboxylase (EC 4.1.1.31) [Escherichia coli K-12 ppc; Arabidopsis thaliana PPC1, PPC2, PPC3, PPC4]: phosphate + oxaloacetate = phosphoenolpyruvate + HCO3-
   note: natural substrates
   ids: MetaCyc PEPCARBOX-RXN; BRENDA BR290
- pyruvate, phosphate dikinase (EC 2.7.9.1) [Arabidopsis thaliana PPDK]: ATP + pyruvate + phosphate = AMP + phosphoenolpyruvate + diphosphate
   note: multi-step reaction; natural substrates, multi-step reaction
   ids: KEGG R00206; MetaCyc PYRUVATEORTHOPHOSPHATE-DIKINASE-RXN; SABIO-RK 147; BRENDA BR48096
- no enzyme assigned: L-aspartate = L-aspartate
   note: During some types of the C4 photosynthetic carbon assimilation cycle, the initial CO2 fixation occurs in the mesophyll cells, producing |FRAME: OXALACETIC_ACID| that is subsequently converted to |FRAME: L-ASPARTATE|. L-aspartate is transported into bundle sheath cells, where it is converted to |FRAME: MAL|, followed by the release of CO2 from malate. This reaction aims to describe the transport of |FRAME: L-ASPARTATE| from the mesophyll cells to the bundle sheath cells.; natural substrates
   ids: MetaCyc TRANS-RXN-373
- no enzyme assigned: L-alanine = L-alanine
   note: natural substrates
   ids: MetaCyc TRANS-RXN-399
Gene names in square brackets are Swiss-Prot proteins with that EC number.